Category: MCF-7 cells
Organism: Homo sapiens
Source: UniProt tissue, tissue

Members (3):
- NAA11, TFF1, TRERF1